Pathway: beta-carotene biosynthesis
Organism: Phaffia rhodozyma (Yeast) (Xanthophyllomyces dendrorhous)

Class: Carotenoid biosynthesis

Member: Bifunctional lycopene cyclase/phytoene synthase, gene crtYB, UniProt Q7Z859, EC 5.5.1.19, 2.5.1.32
  all-trans-lycopene = gamma-carotene [RHEA:32219] PMID:10589832
  gamma-carotene = all-trans-beta-carotene [RHEA:32239] PMID:10589832
  2 (2E,6E,10E)-geranylgeranyl diphosphate => 15-cis-phytoene + 2 diphosphate [RHEA:34475] PMID:10589832
  2 (2E,6E,10E)-geranylgeranyl diphosphate => (1R,2R,3R)-prephytoene diphosphate + diphosphate [RHEA:22296] PMID:10589832
  (1R,2R,3R)-prephytoene diphosphate => 15-cis-phytoene + diphosphate [RHEA:34479] PMID:10589832
  Location: Membrane; Multi-pass membrane protein
  Function: Bifunctional enzyme that catalyzes the reactions from geranylgeranyl diphosphate to phytoene (phytoene synthase) and lycopene to beta-carotene via the intermediate gamma-carotene (lycopene cyclase). The cyclase preferentially catalyzes the symmetric cyclization of both ends of the substrate to produce dicyclic carotenoids. Beta-carotene is further processed to the acidic carotenoid astaxanthin.
  Evidence for the pathway: experimental (PMID:10589832)
